Reaction: Na(+) (MNXM27) [side 1] + L-cysteine (MNXM738068) [side 1] + L-tyrosine (MNXM76) [side 2] = Na(+) (MNXM27) [side 2] + L-cysteine (MNXM738068) [side 2] + L-tyrosine (MNXM76) [side 1]
Mass and charge balanced. Transport between compartments.
Compounds:
- Na(+) (MNXM27; chebi:29101), Na, charge 1, SMILES [Na+]
- L-cysteine (MNXM738068; chebi:35235), C3H7NO2S, charge 0, SMILES [NH3+][C@@H](CS)C(=O)[O-]
- L-tyrosine (MNXM76; chebi:58315), C9H11NO3, charge 0, SMILES [NH3+][C@@H](CC1=CC=C(O)C=C1)C(=O)[O-]

The same reaction in each source database:
- BiGG: L-Cysteine [cytosol] + Sodium [cytosol] + L-Tyrosine [extracellular] = L-Tyrosine [cytosol] + L-Cysteine [extracellular] + Sodium [extracellular]
- VMH: Sodium [extracellular] + L-cysteine [extracellular] + L-tyrosine [cytosol] => Sodium [cytosol] + L-cysteine [cytosol] + L-tyrosine [extracellular]

Names: Y+LAT2 Utilized transport

Source identifiers: BiGG r1799, VMH r1799
MetaNetX MNXR105723
